Phenylenediamines
Rattus norvegicus, Comparative Toxicogenomics Database, MeSH D010655

Phenylenediamines affects the expression of mRNA:
- Hmox1 (PMID 22954530)
